TAF5L (TAF5-like RNA polymerase II, p300/CBP-associated factor (PCAF)-associated factor, 65kDa)
Signalling relations curated in SPIKE. Organism: Homo sapiens.

- Member of: PCAF (complex); TFTC (complex); STAGA (complex)